Pathway hyperactivation defined by alterations of the PI3K/AKT/mTOR pathway
Hormonoresistance in advanced breast cancer: a new revolution in endocrine therapy. Paule Augereau, et al. Ther Adv Med Oncol. 2017 May;9(5):335-346. PMC5424863, Figure 2

Text mining of the figure suggests these Homo sapiens genes: PTEN, PDK1, AKT1, TSC1, TSC2, RHEB
